Strategy for unraveling interactions between components of the Smad pathway
Functional Proteomics Mapping of a Human Signaling Pathway. Frédéric Colland, et al. Genome Res. 2004 Jul;14(7):1324-1332. PMC442148, F1

Strategy for unraveling interactions between components of the Smad pathway. This figure describes the global process from our large-scale yeast two-hybrid screening to the general functional validation assays in mammalian cells. Preys were selected by use of bioinformatics tools (PIMBuilder, PIMRider) and biological expertise.

Candidate Homo sapiens genes, from OCR of the figure and alias matching: BMP7, GDF2, BMP10, BMP1, BMP6, BMP5, GDF1, GDF3, TGFB1, GDF5, BMP15, BMP8B, PYURF, TGFB2, BMP8A, GDF7, BMP4, BMP2, GDF6, TGFB3, BMP3
